EC 1.1.1.287: D-arabinitol dehydrogenase (NADP(+))

Other names: D-arabinitol dehydrogenase 1; NADP(+)-dependent D-arabinitol dehydrogenase
Class: Oxidoreductases (EC 1.-.-.-) > Acting on the CH-OH group of donors (EC 1.1.-.-) > With NAD(+) or NADP(+) as acceptor (EC 1.1.1.-)
Reaction catalysed:
- D-arabinitol + NADP(+) = D-xylulose + NADPH + H(+)
- D-arabinitol + NADP(+) = D-ribulose + NADPH + H(+)
Rhea reactions: D-arabinitol + NADP(+) = D-ribulose + NADPH + H(+) (RHEA:11868); D-arabinitol + NADP(+) = D-xylulose + NADPH + H(+) (RHEA:21276)
Comments:
- The enzyme from the rust fungus Uromyces fabae can use D-arabinitol and D-mannitol as substrates in the forward direction and D-xylulose, D-ribulose and, to a lesser extent, D-fructose as substrates in the reverse direction.
- This enzyme carries out the reactions of both EC 1.1.1.11 and EC 1.1.1.250, but unlike them, uses NADP(+) rather than NAD(+) as cofactor.
- D-Arabinitol is capable of quenching reactive oxygen species involved in defense reactions of the host plant.
Cofactors recorded on its proteins: Zn(2+) (1)

Swiss-Prot proteins (1 in 1 organisms):
- Uromyces fabae (Rust fungus): ARD1 (Q4R0J7)
